Curated chemical-gene interactions, Comparative Toxicogenomics Database
Organism: Rattus norvegicus

Effects on cell and tissue processes:
- Amphetamine inhibits the reaction [the compound results in decreased vasoconstriction], in Mesentery (PMID 5441791)
- the compound results in decreased vasoconstriction, in Mesentery (PMID 5441791)

Compound: Bethanidine (MeSH D001627)
